PGRMC2 protein (gene PGRMC2, UniProt A5PJQ6, BMDBP01432)

Organism: Bos taurus
Type: enzyme
General function: Involved in heme binding

Associated metabolites
Heme